Organism: Bacillus cereus (strain 03BB102)

Member: Phosphate acyltransferase, gene plsX (BCA_3953), UniProt C1EP77, EC 2.3.1.274
  a fatty acyl-[ACP] + phosphate = an acyl phosphate + holo-[ACP] [RHEA:42292]
  Location: Cytoplasm
  Evidence for the pathway: by sequence model

Pathway: phospholipid metabolism (lipid metabolism) in Bacillus cereus (strain 03BB102).
